Zygote
Organism: Homo sapiens
Source: PanglaoDB, organ

Members (85):
- A7KBS4, ABCG2, ALPP, ANO6, BCL3, BNIP3, CD24, CD59, CD9, CDH1, CDK8, CRIPTO, CTNNB1, DNMT3B, DPPA2, DPPA3, DPPA4, DPPA5, EPCAM, ESRRB, FBXO15, FOXD3, FUT4, FZD1, GAL, GDF3, GJB1, GJB4, GJC1, HES1, HHEX, HMGA2, HOXB5, IL6ST, ITGA4, ITGA6, ITGB1, KCNIP3, KHDC3L, KIT, KITLG, KLF4, L1TD1, LEF1, LIFR, LMNA, MYC, NACC1, NANOG, NR6A1
- PCGF2, PECAM1, PITX2, PIWIL1, PIWIL2, PIWIL4, PML, PODXL, POU5F1, PRDM5, PROM1, PUM2, Q9CQS7, SALL4, SLC46A2, SMAD1, SMAD2, SMAD3, SMAD4, SMAD5, SMAD9, SOX15, SOX2, STAT3, SUMO2, TAF8, TEX19, THY1, TRIM28, TRIM6, UTF1, ZFP42, ZFX, ZIC1, ZSCAN10